Curated chemical-gene interactions, Comparative Toxicogenomics Database
Organism: Rattus norvegicus

The compound affects the expression of mRNA:
- Abcg8, Acly, Acot2, Akr1b7, Aldh1a1, Angptl4, Bhlhe40, Bhmt, Bmp1, Cadm1, Ccnd1, Cdkn1a, Cpt1a, Crot, Cyp17a1, Cyp7a1, Cyp8b1, Ephx2, Fabp2, Fabp7, Fasn, Fgb, Fgf21, G0s2, Gadd45a, Gck, Got1, Gpd2, H2ac25, Hal, Hamp, Hmgcr, Idi1, Igfbp1, Igtp, Inhbe, Klf2, Map2k6, Msmo1, Mx2, Nr1h4, Nsmce3, Oat, Osgin1, P2rx5, Pax8, Pdgfa, Pdlim1, Pdlim2, Pgrmc2, Plin2, Prlr, Ptprf, Scd, Scn1b, Sds, Slc25a25, Sqle, Srebf1, Tat, Tbc1d14, Tpcn2, Vnn1, Xpnpep2, Zdhhc23 (PMID 16360708)
- Igf2bp2 (PMID 22760963)

The compound results in increased expression of mRNA:
- Bad, Cdhr1, Cdkn1a, Cenpt, Cfb, Cpt1a, Ctsg, Gal, Hp, Igf2bp2, Il1rn, Il6r, Lcn2, Lgals1, Ly75, Mgmt, Mgst2, Nr4a2, Pdgfrb, Pgf, RT1-A, RT1-Bb, RT1-CE14, RT1-CE16, RT1-CE2, RT1-CE3, RT1-CE4, RT1-CE5, Rt1-ec2, S100a8, S100a9, Sparc, Tpt1, Wfdc21 (PMID 22760963)
- Acaca (PMID 1973097)

The compound results in decreased expression of mRNA:
- Ccl3, Cd36, Ets1, Fcgrt, Mdm2, Mlycd, RT1-CE11, RT1-CE15, RT1-N1, Sfrp2, Sstr3, Tac1, Tgfa, Vegfb (PMID 22760963)
- Got2 (PMID 34987138)

The compound results in increased secretion of protein:
- Il12b, Il1a, Il1b, Il4, Il9 (PMID 33263755)

Interactions in context:
- the compound promotes the reaction [Glucose results in increased expression of ADIPOQ protein] (PMID 29165388)
- the compound inhibits the reaction [Glucose results in increased expression of BDKRB1 protein] (PMID 29165388)
- [(5'-(4-amino-7,7-dimethyl-2-trifluoromethyl-7H-pyrimido(4,5-b)(1,4)oxazin-6-yl)-2',3'-dihydrospiro(cyclohexane-1,1'-inden)-4-yl)acetic acid co-treated with the compound] results in decreased expression of CLDN1 mRNA (PMID 39096942)
- [Ethanol co-treated with the compound] results in decreased expression of FABP1 mRNA (PMID 15016835)
- [(5'-(4-amino-7,7-dimethyl-2-trifluoromethyl-7H-pyrimido(4,5-b)(1,4)oxazin-6-yl)-2',3'-dihydrospiro(cyclohexane-1,1'-inden)-4-yl)acetic acid co-treated with the compound] results in increased activity of GPT protein (PMID 39096942)
- [the compound co-treated with (5'-(4-amino-7,7-dimethyl-2-trifluoromethyl-7H-pyrimido(4,5-b)(1,4)oxazin-6-yl)-2',3'-dihydrospiro(cyclohexane-1,1'-inden)-4-yl)acetic acid] results in increased activity of GPT protein (PMID 29479035)
- Dactinomycin inhibits the reaction [[the compound co-treated with (5'-(4-amino-7,7-dimethyl-2-trifluoromethyl-7H-pyrimido(4,5-b)(1,4)oxazin-6-yl)-2',3'-dihydrospiro(cyclohexane-1,1'-inden)-4-yl)acetic acid] results in increased activity of GPT protein] (PMID 29479035)
- Orlistat inhibits the reaction [[the compound co-treated with (5'-(4-amino-7,7-dimethyl-2-trifluoromethyl-7H-pyrimido(4,5-b)(1,4)oxazin-6-yl)-2',3'-dihydrospiro(cyclohexane-1,1'-inden)-4-yl)acetic acid] results in increased activity of GPT protein] (PMID 29479035)
- the compound inhibits the reaction [Glucose results in increased expression of INS1 protein] (PMID 29165388)
- the compound inhibits the reaction [Glucose results in increased expression of LEP protein] (PMID 29165388)
- [(5'-(4-amino-7,7-dimethyl-2-trifluoromethyl-7H-pyrimido(4,5-b)(1,4)oxazin-6-yl)-2',3'-dihydrospiro(cyclohexane-1,1'-inden)-4-yl)acetic acid co-treated with the compound] results in decreased expression of OCLN mRNA (PMID 39096942)
- [(5'-(4-amino-7,7-dimethyl-2-trifluoromethyl-7H-pyrimido(4,5-b)(1,4)oxazin-6-yl)-2',3'-dihydrospiro(cyclohexane-1,1'-inden)-4-yl)acetic acid co-treated with the compound] results in decreased expression of TJP1 mRNA (PMID 39096942)

Effects on cell and tissue processes:
- [the compound co-treated with (5'-(4-amino-7,7-dimethyl-2-trifluoromethyl-7H-pyrimido(4,5-b)(1,4)oxazin-6-yl)-2',3'-dihydrospiro(cyclohexane-1,1'-inden)-4-yl)acetic acid] results in decreased intestinal epithelial structure maintenance, in Intestine, Small (PMID 39096942)
- [[the compound co-treated with (5'-(4-amino-7,7-dimethyl-2-trifluoromethyl-7H-pyrimido(4,5-b)(1,4)oxazin-6-yl)-2',3'-dihydrospiro(cyclohexane-1,1'-inden)-4-yl)acetic acid] results in decreased intestinal epithelial structure maintenance] which results in increased transport of fluorescein isothiocyanate dextran, in Intestine, Small (PMID 39096942)
- [(5'-(4-amino-7,7-dimethyl-2-trifluoromethyl-7H-pyrimido(4,5-b)(1,4)oxazin-6-yl)-2',3'-dihydrospiro(cyclohexane-1,1'-inden)-4-yl)acetic acid co-treated with the compound] results in increased L-alanine:2-oxoglutarate aminotransferase activity, in Plasma (PMID 34987138)
- sotrastaurin inhibits the reaction [[(5'-(4-amino-7,7-dimethyl-2-trifluoromethyl-7H-pyrimido(4,5-b)(1,4)oxazin-6-yl)-2',3'-dihydrospiro(cyclohexane-1,1'-inden)-4-yl)acetic acid co-treated with the compound] results in increased L-alanine:2-oxoglutarate aminotransferase activity], in Plasma (PMID 34987138)
- [(5'-(4-amino-7,7-dimethyl-2-trifluoromethyl-7H-pyrimido(4,5-b)(1,4)oxazin-6-yl)-2',3'-dihydrospiro(cyclohexane-1,1'-inden)-4-yl)acetic acid co-treated with the compound] results in increased L-aspartate:2-oxoglutarate aminotransferase activity, in Plasma (PMID 34987138)
- [the compound co-treated with (5'-(4-amino-7,7-dimethyl-2-trifluoromethyl-7H-pyrimido(4,5-b)(1,4)oxazin-6-yl)-2',3'-dihydrospiro(cyclohexane-1,1'-inden)-4-yl)acetic acid] results in increased L-aspartate:2-oxoglutarate aminotransferase activity, in Plasma (PMID 29479035)
- the compound results in decreased L-aspartate:2-oxoglutarate aminotransferase activity, in Serum (PMID 29923357)
- [(5'-(4-amino-7,7-dimethyl-2-trifluoromethyl-7H-pyrimido(4,5-b)(1,4)oxazin-6-yl)-2',3'-dihydrospiro(cyclohexane-1,1'-inden)-4-yl)acetic acid co-treated with the compound] results in increased positive regulation of protein kinase C signaling, in Intestine, Small (PMID 34987138)
- [the compound co-treated with Glucose] affects superoxide anion generation, in Aorta, Thoracic (PMID 29165388)
- [the compound co-treated with Glucose] affects superoxide anion generation, in Muscle, Skeletal (PMID 29165388)
- [the compound co-treated with Glucose] affects superoxide anion generation, in Epididymis (PMID 29165388)
- [[the compound co-treated with Glucose] affects superoxide anion generation] which results in increased abundance of Superoxides, in Aorta, Thoracic (PMID 29165388)
- [[the compound co-treated with Glucose] affects superoxide anion generation] which results in increased abundance of Superoxides, in Muscle, Skeletal (PMID 29165388)
- [[the compound co-treated with Glucose] affects superoxide anion generation] which results in increased abundance of Superoxides, in Epididymis (PMID 29165388)
- [the compound co-treated with Glucose] results in increased superoxide-generating NADPH oxidase activity, in Aorta, Thoracic (PMID 29165388)
- [the compound co-treated with Glucose] results in increased superoxide-generating NADPH oxidase activity, in Muscle, Skeletal (PMID 29165388)
- [the compound co-treated with Glucose] results in increased superoxide-generating NADPH oxidase activity, in Epididymis (PMID 29165388)
- the compound inhibits the reaction [[Glucose affects triglyceride biosynthetic process] which results in increased abundance of Triglycerides], in Plasma (PMID 29165388)
- [(5'-(4-amino-7,7-dimethyl-2-trifluoromethyl-7H-pyrimido(4,5-b)(1,4)oxazin-6-yl)-2',3'-dihydrospiro(cyclohexane-1,1'-inden)-4-yl)acetic acid co-treated with the compound] results in decreased triglyceride homeostasis, in Plasma (PMID 34987138)
- [[(5'-(4-amino-7,7-dimethyl-2-trifluoromethyl-7H-pyrimido(4,5-b)(1,4)oxazin-6-yl)-2',3'-dihydrospiro(cyclohexane-1,1'-inden)-4-yl)acetic acid co-treated with the compound] results in decreased triglyceride homeostasis] which results in increased abundance of Triglycerides, in Plasma (PMID 34987138)
- the compound results in decreased triglyceride homeostasis, in Plasma (PMID 34987138)
- [the compound results in decreased triglyceride homeostasis] which results in increased abundance of Triglycerides, in Plasma (PMID 34987138)
- [the compound co-treated with (5'-(4-amino-7,7-dimethyl-2-trifluoromethyl-7H-pyrimido(4,5-b)(1,4)oxazin-6-yl)-2',3'-dihydrospiro(cyclohexane-1,1'-inden)-4-yl)acetic acid] results in increased xenobiotic transport, in Intestine, Small (PMID 39096942)
- [[the compound co-treated with (5'-(4-amino-7,7-dimethyl-2-trifluoromethyl-7H-pyrimido(4,5-b)(1,4)oxazin-6-yl)-2',3'-dihydrospiro(cyclohexane-1,1'-inden)-4-yl)acetic acid] results in increased xenobiotic transport] which results in increased transport of fluorescein isothiocyanate dextran, in Intestine, Small (PMID 39096942)

Compound: Corn Oil (MeSH D003314)
